MNXR184853: heme oxygenase (biliverdin-producing, ferredoxin)

Reaction: Fe(2+) + biliverdin IXalpha + 6 Oxidized-ferredoxins + carbon monoxide(1+) + 3 H2O = 9 H(+) + 6 Reduced-ferredoxins + 3 O2 + Heme
Mass and charge balanced.
Compounds:
- Fe(2+) (MNXM1370983; chebi:29033), Fe, charge 2, SMILES [Fe+2]
- biliverdin IXalpha (MNXM416; chebi:57991), C33H32N4O6, charge -2, SMILES C=CC1=C(C)/C(=C/C2=N/C(=C\C3=C(CCC(=O)[O-])C(C)=C(/C=C4\NC(=O)C(C)=C4C=C)N3)C(CCC(=O)[O-])=C2C)NC1=O
- Oxidized-ferredoxins (MNXM588581; seedM:cpd27757), Fe2S2*8, charge 6, SMILES [*][*][Fe+3]1([*][*])S[Fe+3]([*][*])([*][*])S1
- carbon monoxide(1+) (MNXM726638; chebi:58072), CHO, charge 1, SMILES [H]C#[O+]
- H2O (WATER; mnx:WATER), H2O, charge 0, SMILES [H]O[H]
- H(+) (MNXM1; mnx:PROTON), H, charge 1, SMILES [H+]
- Reduced-ferredoxins (MNXM681091; seedM:cpd28082), Fe2S2*8, charge 5, SMILES [*][*][Fe+2]1([*][*])S[Fe+3]([*][*])([*][*])S1
- O2 (MNXM735438; chebi:15379), O2, charge 0, SMILES O=O
- Heme (MNXM78362; seedM:cpd00028), C34H30FeN4O4, charge -2, SMILES C=CC1=C(C)C2=N/C1=C\C1=C(C)C(CCC(=O)[O-])=C3/C=C4\N=C(/C=C5/C(C)=C(C=C)/C(=C/2)N5[Fe]N13)C(C)=C4CCC(=O)[O-]
EC numbers: 1.14.15.20 (heme oxygenase (biliverdin-producing, ferredoxin))

The same reaction in each source database:
- ModelSEED rxn42901: 3 O2 + Heme + 9 H+ + 6 Reduced-ferredoxins = 3 H2O + CO + Biliverdin + Fe+2 + 6 Oxidized-ferredoxins
